# gamma-renin
EC 3.4.21.54
Class: Hydrolases > Acting on peptide bonds (peptidases) > Serine endopeptidases

Reaction:
Cleavage of the Leu!Leu bond in synthetic tetradecapeptide renin substrate (horse), to produce angiotensin I, but not active on natural angiotensinogen, unlike renin (EC 3.4.23.15). Also hydrolyses Bz-Arg-p-nitroanilide

Comment:
A member of the tissue kallikrein family, from submandibular glands of male mice. In peptidase family S1 (trypsin family)

Orthologs:
g-renin (KLK16, K01339)

History:
EC 3.4.21.54 created 1986

References:
Poe M et al. Purification and properties of renin and gamma-renin from the mouse submaxillary gland. J Biol Chem 258:2209-16 (1983) PMID:6337154
Drinkwater CC et al. Sequence and expression of mouse gamma-renin. J Biol Chem 263:8565-8 (1988) PMID:3288617
